Activation, LXR leads to Inhibition, PPAR alpha
Key event relationship 510, AOP-Wiki
Upstream event: Activation, LXR
Downstream event: Inhibition, PPAR alpha

Part of:
- NR1I3 (CAR) suppression leading to hepatic steatosis (AOP 58)